Pathway figure: Canonical Wnt/Beta-catenin signaling
Paper: Targeting the Mechanisms of Resistance to Chemotherapy and Radiotherapy with the Cancer Stem Cell Hypothesis. Ryan Morrison, et al. J Oncol. 2011;2011:941876. PMC2958340, Figure 3
Automatic matches of the figure's words to Homo sapiens gene names (unchecked): TGFBI, NLK, CTNNB1

Caption: Schematic diagram of the canonical Wnt/β-catenin signaling. Wnt/β-catenin pathway may promote genomic instability after irradiation, thus allowing tumor cells to both survive after irradiation and develop additional adaptive mutations. ICG-001, PKF115-854, and CGP049040 are anticancer drugs in development that target the Wnt signaling pathway.
